BCAM (Homo sapiens): relations recorded in Comparative Toxicogenomics Database
Pathway Commons computed the links between genes from records about chemicals. Many just mean that two genes share a chemical or a treatment in the cited papers.

BCAM has its expression controlled by TGFB1 [PMID 30165855].
BCAM is affected by 17beta-estradiol [PMID 19619570, 21185374, 30165855]; 2,2',4,4'-Tetrabromodiphenyl ether [PMID 31675489]; 2,3,7,8-tetrachlorodibenzodioxine [PMID 19619570, 21354282, 33387578, 33956508]; 2,4,6-tribromophenol [PMID 31675489]; 2,4-dibromophenyl 2,4,6-tribromophenyl ether [PMID 31675489]; 3,3',4,4',5-pentachlorobiphenyl [PMID 23196670, 29947894]; 3,3',5,5'-tetrabromobisphenol A [PMID 31675489]; N(alpha)-methyl-L-tryptophan [PMID 31054353]; N-methyl-4-phenylpyridinium [PMID 24810058]; Resveratrol [PMID 23557933]; aflatoxin B1 [PMID 30157460]; benzo[a]pyrene [PMID 27901495]; bisphenol A [PMID 30903817, 37567409]; butanal [PMID 26079696]; cadmium dichloride [PMID 24527689]; caffeine [PMID 35688186]; calcitriol [PMID 26485663]; cyclosporin A [PMID 25562108]; decabromodiphenyl ether [PMID 31675489]; doxorubicin [PMID 29385562, 29803840]; ivermectin [PMID 32959892]; lead(0) [PMID 28903495]; nickel atom [PMID 24768652, 25583101]; quercetin [PMID 21632981]; sodium arsenite [PMID 34032870].
BCAM is affected by sulforaphane [PMID 31838189]; sulindac sulfide [PMID 12734198]; valproic acid [PMID 25979313].